dinotefuran
Nilaparvata lugens, Comparative Toxicogenomics Database, MeSH C465368

Effects on cell and tissue processes:
- [clothianidin results in decreased response to insecticide] which results in decreased susceptibility to dinotefuran, in Body Regions (PMID 30765055)
- [nitenpyram results in decreased response to insecticide] which results in decreased susceptibility to dinotefuran (PMID 31153474)
- [sulfoxaflor results in decreased response to insecticide] which results in decreased susceptibility to dinotefuran, in Tissues (PMID 30488546)
